Organism: water buffalo
Source: PhosphoSitePlus regulatory sites

Modified sites with a known effect (1):
- S35 phosphorylation: IKPQRRLsASRRVGL | function: molecular association, regulation | process: transcription, induced | other binding: DNA (induced) | note: binds CYP19 gene promoter and induces its transcription | PMID 22245270

Protein: GATA4
Protein type: Motility/polarity/chemotaxis; Transcription factor
UniProt: G1FC91
